Organism: Yersinia pestis

Member: Elongation factor P, gene efp (YPO0354), UniProt Q8ZIY0
  Location: Cytoplasm
  Function: Involved in peptide bond synthesis. Alleviates ribosome stalling that occurs when 3 or more consecutive Pro residues or the sequence PPG is present in a protein, possibly by augmenting the peptidyl transferase activity of the ribosome. Modification of Lys-34 is required for alleviation.
  Evidence for the pathway: by sequence model
Member: Elongation factor protein EfpL, gene efpL (YPO1284), UniProt Q8ZGK7
  Location: Cytoplasm
  Function: Involved in peptide bond synthesis. Alleviates ribosome stalling at di-proline-containing sequences; in rare cases stalled nascent peptides lacking di-Pro can also be rescued.
  Evidence for the pathway: by sequence model

Pathway: polypeptide chain elongation (protein biosynthesis) in Yersinia pestis.
